Automatic matches of the figure's words to Homo sapiens gene names (unchecked): MAPK3, TLR3, TLR4, TLR10, MAPK10, MAPK12, TLR1, TLR5, MAPK14, MAPK8, MAPK11, TLR2, TLR9, MAPK9, TLR6, TNFAIP3, MAPK13, MAPK1, TLR7, TLR8, IL10

Caption: Important molecules involved in negative immune regulation. The JNK, p38, and NF-κB pathways were found to be regulated by the TIPE2 action. In addition to NF-κB signaling pathways, the biological function of HSP-specific regulatory T cells can recognize induced HSP as presented by stress cells at the site of inflammation by production of suppressive cytokines such as IL-10. Zinc finger protein A20 is found to belong to a subfamily of 14 deubiquitination enzymes, which is also involved in negative regulation associated with TLR ligation. JNK, c-Jun N-terminal kinase; I-κB, inhibitor of κB; NF-κB, nuclear factor-κb; TNF-α, tumor necrosis factor-α; TIPE2, TNF-α induced protein 8 like-2; HSP, heat shock protein; IL-10, interleukin 10; TLR, toll-like receptor; MAPK, mitogen activated protein kinase.
Paper: Update on the Immunological Pathway of Negative Regulation in Acute Insults and Sepsis. Ying-yi Luan, et al. J Interferon Cytokine Res. 2012 Jul;32(7):288-298. PMC3390969, FIG. 1
Pathway figure: Important molecules involved in negative immune regulation
